Ortholog: ATP-binding cassette, subfamily B, multidrug efflux pump
KEGG ortholog K18891
Symbol: patA, rscA, lmrC, satA

Pathways
* ABC transporters (map02010)

Functional classification
* KEGG Orthology (KO) > Brite Hierarchies > Protein families: signaling and cellular processes > Transporters
* Transporters > ABC transporters, eukaryotic type > ABCB (MDR/TAP) subfamily > ABCB-BAC subgroup

Cross-references
* COG: COG1132
* TC: 3.A.1.135

References
* Robertson GT et al. Use of an efflux-deficient streptococcus pneumoniae strain panel to identify ABC-class multidrug transporters involved in intrinsic resistance to antimicrobial agents. Antimicrob Agents Chemother 49:4781-3 (2005) doi:10.1128/AAC.49.11.4781-4783.2005
* Tocci N et al. Functional analysis of pneumococcal drug efflux pumps associates the MATE DinF transporter with quinolone susceptibility. Antimicrob Agents Chemother 57:248-53 (2013) doi:10.1128/AAC.01298-12
* Dalton TL et al. RscA, a member of the MDR1 family of transporters, is repressed by CovR and required for growth of Streptococcus pyogenes under heat stress. J Bacteriol 188:77-85 (2006) doi:10.1128/JB.188.1.77-85.2006
* Lubelski J et al. LmrCD is a major multidrug resistance transporter in Lactococcus lactis. Mol Microbiol 61:771-81 (2006) doi:10.1111/j.1365-2958.2006.05267.x
* Escudero JA et al. Fluoroquinolone efflux in Streptococcus suis is mediated by SatAB and not by SmrA. Antimicrob Agents Chemother 55:5850-60 (2011) doi:10.1128/AAC.00498-11
